Hexythiazox: biotransformation pathway (enviPath, EAWAG-SOIL)

Degradation route studies show that hexythiazox is rapidly metabolised in soil under aerobic conditions, initially to several metabolites and ultimately to CO2 and soil bound residues. The first step in the degradation route is the hydroxylation of the cyclohexane ring to form PT-1-4 and PT-1-8 (sum of both up to 11.4 %). These degradation products are further metabolised to PT-1-9 (up to 21.1 %) by the oxidation of the cyclohexane ring. PT-1-9 is further degraded to PT-1-2 (up to 39.5 %) by cleavage of the two C-N-bonds of the urea moiety. Hydrolysis of the amino carbonyl (carbamoyl) substituent in the thiazolidinone moiety of PT-1-2 yields PT-1-3 (up to 9.2 %). Final degradation to CO2 (up to 18.9 %) occurs probably via formation of PC-1-1 (p-chlorobenzoic acid). However, PC-1-1 was not found in the soil degradation studies. The formation of nonextractable residues (up to ca. 50 %) is another important dissipation pathway of Hexythiazox in soil. The same degradation pathway is observed under anaerobic conditions. The cyclohexane-hydroxylated degradation products of hexythiazox (comprising the isomers PT-1-4, PT-1-6 and PT-1-8) reached levels up to 14.9 % and the cyclohexane-oxylated products (comprising the isomers PT-1-5, PT-1-7, PT-1-9) reached levels up to 7.0 % under anaerobic conditions. The degradation products PT-1-2 and PT-1-3 accounted for up to 21.0 % and 3.2 %, respectively. Under realistic outdoor conditions, anaerobic conditions are unlikely to occur in soil after application of hexythiazox in apples, grapes and citrus. Under aerobic conditions none of the cyclohexane-hydroxylated compounds exceeded 2.5 %. The half-life (DT50) of hexythiazox in soil under aerobic conditions ranged from 6 days (25ºC) to 35 days (20°C) and DT90 values at 20°C ranged from 107 to 117 days. Under anaerobic conditions the degradation of hexythiazox was estimated to be slower with a DT50 value of 120 days. The DT50 values of the major metabolites of hexythiazox under aerobic conditions in soil at 20ºC ranged from 43.9 to 54.6 days for PT-1-9, from 28 to 269 days for PT-1-2 and from 16 to 35 days for PT-1-3.